B4GALT7 (Homo sapiens): relations recorded in Recon X
Pathway Commons derived these pairs by rule from the database's reactions. Any PMIDs belong to those reactions, and may not test the pair.

B4GALT7 catalyses a step that follows the step catalysed by SLC35A2 [PMID 1073568, 8889805, 9010752, 9399569, 9562625, 10438455 and 2 more].
B4GALT7 catalyses a step that precedes the step catalysed by B3GALT6 [PMID 1073568, 10438455, 11551958, 12512856]; ENTPD4 [PMID 1073568, 9556635, 10393803, 10438455, 10858452, 12512856].
B4GALT7 controls consumption of UDP-D-galactose(2-) [PMID 1073568, 10438455, 12512856].
B4GALT7 controls production of UDP(3-) [PMID 1073568, 10438455, 10473568, 10506123, 12512856].